EC 2.3.1.232, methanol O-anthraniloyltransferase (SABIO-RK enzyme)
Other names: anthraniloyl-coenzyme A:methanol O-anthraniloyltransferase; anthraniloyl-coenzyme A (CoA):methanol acyltransferase
Class: Transferases > Acyltransferases > Acyltransferases

Reactions measured:
- Methanol + Anthraniloyl-CoA <-> Coenzyme A + O-Methylanthranilate